3-oxotetradecasphinganine (cpd40274) in ModelSEED biochemistry

formula C14H30NO2, charge 1; SMILES CCCCCCCCCCCC(=O)[C@@H]([NH3+])CO; InChIKey GFRQGVULYBEAES-ZDUSSCGKSA-O

Synonyms: (2S)-1-hydroxy-3-oxotetradecan-2-aminium; 3-ketotetradecasphinganine; C14 3-dehydrosphinganine(1+)

ChEBI 71008

Formed in:
- L-Serine + H+ + Lauroyl-CoA <=> CoA + CO2 + 3-oxotetradecasphinganine (rxn50418)
- NADP + tetradecasphinganine <=> NADPH + H+ + 3-oxotetradecasphinganine (rxn50420)